streptorubin B biosynthesis in Streptomyces coelicolor A3(2)
Subsystem of Sco-GEM, a genome-scale metabolic model of Streptomyces coelicolor A3(2). It holds 1 reaction and 1 gene.
The model file names no subsystems; reactions are grouped by the subsystem or pathway that their identifiers have in BiGG, VMH, KEGG or MetaCyc, so a group may be only a fragment of its pathway.

1. SRUBSYN
   2 H+ + O2 + undecylprodigiosin -> 2 H2O + Streptorubin B  (cytoplasm)
   Genes: SCO5897